MNXR205051: reaction in the MetaNetX namespace

Reaction: (9Z,12Z,15Z,18Z,21Z)-tetracosapentaenoyl-CoA (MNXM1104016) + H2O (WATER) = 9,12,15,18,21-Tetracosapentaenoic acid (MNXM1507854) + CoA (MNXM727276)
Mass and charge balanced.

The same reaction in each source database:
- VMH HMR_0370: Water + tetracosapentaenoyl coenzyme A, n-3 => h + Coenzyme A + tetracosapentaenoic acid, n-3
